Organism: Vibrio cholerae O1 biovar eltor str. N16961
Source: RegPrecise 3
Regulator type: Transcription factor
Regulation mode: repressor
Size: 4 genes in 4 operons
Method: comparative genomics reconstruction; positions are relative to the first gene's start codon

Regulated operons:
- fadL. Site: AGCGTACAAGCGTGCGAT at -219 (score 4.9). Genes: fadL (VC1042): Long-chain fatty acid transport protein.
- fabA. Site: GGCGTACACGTGTTCACT at -52 (score 5.6). Genes: fabA (VC1483): 3-hydroxydecanoyl-[acyl-carrier-protein] dehydratase (EC 4.2.1.60).
- hyIII. Site: AGCTAACACCTGTAAGCT at -58 (score 5.9). Genes: hyIII (VC0040): COG1272: Predicted membrane protein hemolysin III homolog.
- lcfH. Sites: AATGTACACTTGTGCGCT at -56 (score 4.7); GGCTTACAGGTGTAAGCT at -31 (score 6). Genes: lcfH (VC2484): putative long-chain-fatty-acid--CoA ligase (EC 6.2.1.3).

Regulon: FabR regulon
Biological process: Fatty acid biosynthesis
Effector: Unsaturated acyl-ACP; Unsaturated acyl-CoA
Regulator family: TetR
Regulator locus tag: VC0152
Regulog: FabR - Vibrionales
